PHF20L1: pathway-derived functional interactions
Reactome functional interaction network. Organism: Homo sapiens.

- PHF20L1 is functionally linked, without direction, to [same complex, shared input] HCFC1, KANSL1, KANSL2, KANSL3, KAT8, MCRS1, OGT, WDR5.